One lipid class (a kind of 3-O-sulfo-beta-D-galactosyl-(1->3)-N-acetyl-beta-D-galactosaminyl-(1->4)-[alpha-N-glycoloylneuraminosyl-(2->3)]-beta-D-galactosyl-(1->4)-beta-D-glucosyl-(11')-ceramide(2-)), from SwissLipids.
SMILES: C([C@@H]([C@@H](/C=C/CCCCCCCCCCCCCCC)O)NC(*)=O)O[C@H]1[C@@H]([C@H]([C@@H]([C@H](O1)CO)O[C@H]2[C@@H]([C@H]([C@H]([C@H](O2)CO)O[C@H]3[C@@H]([C@H]([C@H]([C@H](O3)CO)O)O[C@H]4[C@@H]([C@H]([C@H]([C@H](O4)CO)O)OS([O-])(=O)=O)O)NC(C)=O)O[C@@]5(C[C@@H]([C@H]([C@@](O5)([C@@H]([C@@H](CO)O)O)[H])NC(CO)=O)O)C([O-])=O)O)O)O

This is Ganglioside sulfo-GM1(NeuGc)(d20:1(4E)).